Pathophysiology of Mild Hypercortisolism: From the Bench to the Bedside
Pathophysiology of Mild Hypercortisolism: From the Bench to the Bedside. Vittoria Favero, et al. Int J Mol Sci. 2022 Jan;23(2):673. PMC8775422, F4

Effects of glucocorticoids on canonical Wnt signaling in osteoblasts. Glucocorticoids (GC) inhibit osteoblast cell differentiation by opposing Wnt/β-catenin signaling. (A) In osteoblasts, when Wnt is present, it binds to specific receptors, called frizzled (FZD) to coreceptors, low-density lipoprotein receptor related proteins (LRP-5/6), leading to the inhibition of glycogen-synthase kinase-3β (GSK-3β) activity, via its link with LRP-5/6 mediated by the protein Axin. When GSK-3β is not active, stabilized β-catenin translocates to the nucleus, where it associates with transcription factors to regulate gene expression involved in osteoblast activity. (B) When Wnt is absent, the complex GSK-3β-Axin- Adenomatous Polyposis Coli (APC) is activated, leading to β-catenin phosphorylation (P) and consequently to its degradation by ubiquination (proteosomal degradation). The Wnt-β-catenin signaling pathway is regulated by several inhibitors, among which are Dickkopf-related protein 1 (Dkk-1) and sclerostin, that prevent Wnt from binding to its receptor complex. Glucocorticoids enhance the expression of Dickkopf and sclerostin by osteocytes and maintain GSK 3-β in an active state, leading to the inactivation of β-catenin.

Automatic matches of the figure's words to Homo sapiens gene names (unchecked): CTNNB1, LRP6, LRP5, APC
